Glycan: (Gal)5 (GalNAc)2 (GlcNAc)4 (LFuc)3
KEGG glycan G03856

[Properties]
  Mass: 2486.3
  Composition: (Gal)5 (GalNAc)2 (GlcNAc)4 (LFuc)3

[Cross-references]
  CCSD
  GlyTouCan: G94599QJ
  JCGGDB: JCGG-STR010510
